RHEA:48460: 1,2-dioctanoyl-3-O-[alpha-D-galactosyl-(1->6)-beta-D-galactosyl]-sn-glycerol + H2O = 2-octanoyl-3-O-[alpha-D-galactosyl-(1->6)-beta-D-galactosyl]-sn-glycerol + octanoate + H(+)

Left side:
- 1,2-dioctanoyl-3-O-[alpha-D-galactosyl-(1->6)-beta-D-galactosyl]-sn-glycerol [3-[α-D-galactosyl-(1→6)-β-D-galactosyl]-1,2-dioctoanoyl-sn-glycerol]: CHEBI:90457; formula C31H56O15, charge 0; SMILES CCCCCCCC(=O)OC[C@H](CO[C@@H]1O[C@H](CO[C@H]2O[C@H](CO)[C@H](O)[C@H](O)[C@H]2O)[C@H](O)[C@H](O)[C@H]1O)OC(=O)CCCCCCC
- H2O [water]: CHEBI:15377; formula H2O, charge 0; SMILES O
Right side:
- 2-octanoyl-3-O-[alpha-D-galactosyl-(1->6)-beta-D-galactosyl]-sn-glycerol [3-[α-D-galactosyl-(1→6)-β-D-galactosyl]-2-octoanoyl-sn-glycerol]: CHEBI:90493; formula C23H42O14, charge 0; SMILES CCCCCCCC(=O)O[C@H](CO)CO[C@@H]1O[C@H](CO[C@H]2O[C@H](CO)[C@H](O)[C@H](O)[C@H]2O)[C@H](O)[C@H](O)[C@H]1O
- octanoate: CHEBI:25646; formula C8H15O2, charge -1; SMILES CCCCCCCC(=O)[O-]
- H(+) [hydron]: CHEBI:15378; formula H, charge 1; SMILES [H+]
Reaction SMILES (left to right): CCCCCCCC(=O)OC[C@H](CO[C@@H]1O[C@H](CO[C@H]2O[C@H](CO)[C@H](O)[C@H](O)[C@H]2O)[C@H](O)[C@H](O)[C@H]1O)OC(=O)CCCCCCC.[H]O[H]>>CCCCCCCC(=O)O[C@H](CO)CO[C@@H]1O[C@H](CO[C@H]2O[C@H](CO)[C@H](O)[C@H](O)[C@H]2O)[C@H](O)[C@H](O)[C@H]1O.CCCCCCCC(=O)[O-].[H+]
Status: approved, chemically balanced.

Literature: PMID:20083229
